phomopsene (cpd34086) in ModelSEED biochemistry

formula C20H32, charge 0, mass 272.473; SMILES CC1=C2CC[C@H](C)[C@@]23C[C@@]2(C)CCC(C)(C)[C@H]2[C@@H]3CC1; InChIKey WFXPJSKWJXCYJM-TWRRNRRFSA-N

Synonyms: (1S,6aS,6bR,9aR,10aS)-1,4,7,7,9a-pentamethyl-1,2,3,5,6,6a,6b,7,8,9,9a,10-dodecahydrodicyclopenta[a,d]indene

MetaCyc CPD-18470; ChEBI 156237

Formed in:
- Geranylgeranyl diphosphate <=> PPi + phomopsene (rxn45728)
Consumed in:
- phomopsene => methyl phomopsenoate (rxn46701)